Central carbon metabolism
Escherichia coli pathway, WikiPathways WP3583
Classified as: classic metabolic pathway

The pathway shows the central carbon metabolism, and was drawn from Figure 1 in the paper by Haverkorn van Rijsewijk *et al.*.

The pathway was drawn from Figure 1 in the paper.

How the pathway is wired:
- Glucose leads to G6P (KEGG Reaction R01600)
- G6P leads to 6PG (WikiPathways WpR3; R02035 : D-Glucono-1,5-lactone 6-phosphate + H2O 6-Phospho-D-gluconate; R02736 : beta-D-Glucose 6-phosphate + NADP+ D-Glucono-1,5-lactone 6-phosphate + NADPH + H+)
- G6P leads to F6P (KEGG Reaction R03321)
- 6PG leads to P5P (WikiPathways WpR11)
- 6PG leads to PYR + T3P (WikiPathways WpR4)
- P5P leads to F6P
- P5P leads to T3P
- F6P leads to FBP (WikiPathways WpR6)
- FBP leads to T3P (WikiPathways WpR5)
- T3P leads to F6P
- T3P leads to PEP (WikiPathways WpR1; R00658 : 2-Phospho-D-glycerate Phosphoenolpyruvate + H2O; R01518 : 2-Phospho-D-glycerate 3-Phospho-D-glycerate)
- PEP leads to PYR (WikiPathways WpR8)
- PEP leads to OAA (KEGG Reaction R00431)
- PYR leads to Ace-CoA (KEGG Reaction R00209)
- Ace-CoA leads to Ace (KEGG Reaction R00227)
- OAA leads to PEP (WikiPathways WpR10)
- OAA leads to CIT (also taking part, side not shown in the drawing: Ace-CoA; KEGG Reaction R00352)
- CIT leads to ICT (WikiPathways WpR2; R01325 : Citrate cis-Aconitate + H2O; R01900 : Isocitrate cis-Aconitate + H2O)
- ICT leads to GOX + SUC (WikiPathways WpR13)
- ICT leads to 2-OG (KEGG Reaction R00709)
- GOX leads to MAL (also taking part, side not shown in the drawing: Ace-CoA; WikiPathways WpR12)
- MAL leads to PYR (WikiPathways WpR9)
- MAL leads to OAA (KEGG Reaction R00361)
- 2-OG leads to SUC-CoA (KEGG Reaction R01197)
- SUC-CoA leads to SUC (KEGG Reaction R00432)
- SUC leads to FUM (KEGG Reaction R02164)
- FUM leads to MAL (KEGG Reaction R01082)
- Galactose leads to G6P (WikiPathways WpR7)

Compounds: F6P (KEGG Compound C05345), SUC-CoA (KEGG Compound C00091), MAL (KEGG Compound C00149), G6P (KEGG Compound C00668), FBP (KEGG Compound C05378), T3P (KEGG Compound C00197), 2-OG (KEGG Compound C00026), Glucose (KEGG Compound C00221), FUM (KEGG Compound C00122), Ace-CoA (KEGG Compound C00024), SUC (KEGG Compound C00042), PYR (KEGG Compound C00022), GOX, ICT (KEGG Compound C00311), OAA (KEGG Compound C00036), PEP (KEGG Compound C00074), CIT (KEGG Compound C00158), Ace (KEGG Compound C00033), 6PG (KEGG Compound C00345), P5P, Galactose (KEGG Compound C00124)

References:
- Haverkorn van Rijsewijk BR et al. (2011) Large-scale 13C-flux analysis reveals distinct transcriptional control of respiratory and fermentative metabolism in Escherichia coli. Mol Syst Biol. PMID 21451587